7-cyano-7-deazaguanine biosynthesis in Shewanella sp. (strain W3-18-1)

Class: Purine metabolism

Member: 7-cyano-7-deazaguanine synthase, gene queC (Sputw3181_2155), UniProt A1RJY8, EC 6.3.4.20
  7-carboxy-7-carbaguanine + NH4(+) + 2 ATP => 7-cyano-7-carbaguanine + 2 AMP + 2 diphosphate + 2 H(+) [RHEA:27982]
  7-carboxy-7-carbaguanine + ATP + H(+) => 7-carboxyadenylyl-7-carbaguanine + diphosphate [RHEA:85175]
  7-carboxyadenylyl-7-carbaguanine + NH4(+) => 7-amido-7-carbaguanine + AMP + 2 H(+) [RHEA:85179]
  7-amido-7-carbaguanine + ATP => 7-iminomethyladenylyl-7-carbaguanine + diphosphate [RHEA:85183]
  7-iminomethyladenylyl-7-carbaguanine => 7-cyano-7-carbaguanine + AMP + H(+) [RHEA:85187]
  Cofactors: Zn(2+)
  Function: Catalyzes the ATP-dependent conversion of 7-carboxy-7-deazaguanine (CDG) to 7-cyano-7-deazaguanine (preQ(0)).
  Evidence for the pathway: by sequence model
